Intracellular source/sink in Pseudomonas putida KT2440
Subsystem of iJN746, a genome-scale metabolic model of Pseudomonas putida KT2440. It holds 7 reactions.

Boundary reactions, cytosol, both ways: 5 Methyltetrahydropteroyltri L glutamate C25H36N8O12; DNA 5-methylcytosine; DNA; Medium-chain length Polyhydroxyalkanoate growing.; Pyrroloquinoline-quinone; Reduced pyrroloquinoline-quinone; Tetrahydropteroyltri L glutamate C24H34N8O12.